BEND7 (BEN domain containing 7)
Signalling relations curated in SPIKE. Organism: Homo sapiens.

Interacts with: PSMF1 (IP) [PMID 16713569]; NIF3L1 (IP) [PMID 16189514, 16713569]; SDCBP2 (IP) [PMID 16189514]; U2AF2 (IP) [PMID 16189514, 16713569]; PLEKHF2 (Y2H) [PMID 19060904]; EMD (IP) [PMID 16189514]